Role of long-chain and very-long-chain polyunsaturated fatty acids in macular degenerations and dystrophies
Role of long-chain and very-long-chain polyunsaturated fatty acids in macular degenerations and dystrophies. Aihua Liu, et al. Clin Lipidol. 2011;6(5):593-613. PMC4196247, F6

Pathways are based on published work by various research groups. The enzymes for the n-3 long-chain polyunsaturated fatty acid pathway are the same for n-6 long-chain polyunsaturated fatty acid synthesis. Enzymatic pathways for n-3 very-long-chain polyunsaturated fatty acid (VLCPUFA) synthesis are better characterized than those for n-6 VLCPUFAs, and we have made the assumption that the same n-3 enzymes would be utilized in n-6 VLCPUFA synthesis.EFA: Essential fatty acid.Reproduced with permission from [] © The American Society for Biochemistry and Molecular Biology.

Text mining of the figure suggests these Homo sapiens genes: ELOVL5, ELOVL2, ELOVL1, ELOVL3, ELOVL4
